Ortholog: adenylate kinase
KEGG ortholog K18532
Symbol: AK6, FAP7
EC: 2.7.4.3

[Reactions catalysed]
  ATP + AMP <=> 2 ADP (R00127)
  ATP + dAMP <=> ADP + dADP (R01547)

[Pathways]
  Purine metabolism (map00230)
  Metabolic pathways (map01100)
  Biosynthesis of secondary metabolites (map01110)
  Nucleotide metabolism (map01232)
  Biosynthesis of cofactors (map01240)
  Ribosome biogenesis in eukaryotes (map03008)

[Modules]
  Adenine ribonucleotide biosynthesis, IMP => ADP,ATP (M00049)

[Functional classification]
  KEGG Orthology (KO) > Brite Hierarchies > Protein families: genetic information processing > Ribosome biogenesis
  Enzymes > 2. Transferases > 2.7  Transferring phosphorus-containing groups > 2.7.4  Phosphotransferases with a phosphate group as acceptor > 2.7.4.3  adenylate kinase
  Ribosome biogenesis > Eukaryotic type > Pre-40S particles > Export and cytoplasmic maturation factors

[Genes in model organisms]
  Homo sapiens (human): AK6
  Mus musculus (house mouse): Ak6
  Drosophila melanogaster (fruit fly): Ak6
  Caenorhabditis elegans (nematode): E02H1.6
  Saccharomyces cerevisiae (budding yeast): FAP7
  Arabidopsis thaliana (thale cress): AAK6
  Rattus norvegicus (rat): Ak6
  Danio rerio (zebrafish): ak6
  Schizosaccharomyces pombe (fission yeast): fap7
  Oryza sativa japonica (Japanese rice): 4343011

[Cross-references]
  COG: COG1936
  GO: 0004017

[References]
  Granneman S et al. The putative NTPase Fap7 mediates cytoplasmic 20S pre-rRNA processing through a direct interaction with Rps14. Mol Cell Biol 25:10352-64 (2005) doi:10.1128/MCB.25.23.10352-10364.2005
